Metabolic origins of threonic acid and erythronic acid in depression and their relation to oxidative stress
Metabolic profiling in major depressive disorder with high psychological resilience: changes in amino acid and carbohydrate metabolism. Runnan Yang, et al. BMC Psychiatry. 2026;26(NA). PMC12895811, F5

Metabolic origins of threonic acid and erythronic acid in depression and their relation to oxidative stress. Threonic acid is a downstream product of ascorbate (vitamin C) metabolism, which relies entirely on dietary intake due to the absence of L-gulonolactone oxidase in humans. Ascorbate plays a crucial role in antioxidative defense, and its degradation is influenced by redox balance. When reactive ROS levels increase, ascorbate is rapidly oxidized to dehydroascorbic acid and subsequently degraded to threonic acid, reflecting excessive vitamin C turnover. Erythronic acid is derived from erythritol metabolism via the PPP. Perturbations in PPP, potentially driven by an increased demand for NADPH in redox regulation, may lead to metabolic imbalances that compromise antioxidant capacity. The upregulation of glucuronate metabolism, which is involved in detoxification and oxidative stress adaptation, further suggests a shift in redox homeostasis. Together, these metabolic changes highlight the intricate interplay between glucose metabolism, oxidative stress, and biochemical alterations observed in depression. ROS, reactive oxygen species; PPP, pentose phosphate pathway; GSH, glutathione
